MNXR162224: Phospholipase D (14:0/18:3(9Z,12Z,15Z)) (phosphatidylethanolamine)

Reaction: 1-tetradecanoyl-2-9,12,15-octadecatrienoyl-sn-glycerol-3-phosphate (MNXM1093519) + ethanolamine (MNXM218) = Phosphatidylethanolamine(14:0/18:3(9Z,12Z,15Z)) (MNXM1093840) + H2O (WATER)
Not balanced or not checked.

The same reaction in each source database:
- BiGG PLDPE_MYRS_ALNA_c (Phospholipase D (14:0/18:3(9Z,12Z,15Z)) (phosphatidylethanolamine)): Ethanolamine + H+ + 1-tetradecanoyl-2-9,12,15-octadecatrienoyl-sn-glycerol-3-phosphate = H2O H2O + Phosphatidylethanolamine(14:0/18:3(9Z,12Z,15Z))
